BioModels MODEL2504120001: Merkt2024 - SEIR based model of SARS-CoV-2 variant spread and cross-immunity in Ethiopia (part 6 of 6)

Publication: doi:10.1038/s41467-024-47556-2

Spanning August 2020 to July 2022, this model reconstructs SARS-CoV-2 infection and reinfection dynamics across multiple variants — mainly wildtype, Alpha, Delta, and Omicron BA.4/5. It describes how each variant spread through the population, incorporating cross-immunity between variants. The model is calibrated using seroprevalence data, PCR positivity rates, and variant sequencing, providing insights into how prior infections shaped susceptibility to future waves.

952. recover_v_v_7_7: I_v_v_7_7 => R_v_v_7_7
   rate = 1 / gamma_inv * I_v_v_7_7
953. recover_v_v_v_7: I_v_v_v_7 => R_v_v_v_7
   rate = 1 / gamma_inv * I_v_v_v_7

Rules and equations
- vacc1 = (1.0025 * {-0.00671141 if time >= 296 and time <= 445; otherwise 0} + 45.2456 * {0.00671141 if time >= 296 and time <= 445; -0.0144928 if time >= 445 and time <= 514; otherwise 0} + 65.2559 * {0.0144928 if time >= 445 and time <= 514; -0.04 if time >= 514 and time <= 539; otherwise 0} + 96.5567 * {0.04 if time >= 514 and time <= 539; -0.1 if time >= 539 and time <= 549; otherwise 0} + 140.544 * {0.1 if time >= 539 and time <= 549; -0.125 if time >= 549 and time <= 557; otherwise 0} + 173.369 * {0.125 if time >= 549 and time <= 557; -0.0416667 if time >= 557 and time <= 581; otherwise 0} + 200.343 * {0.0416667 if time >= 557 and time <= 581; -0.0322581 if time >= 581 and time <= 612; otherwise 0} + 233.371 * {0.0322581 if time >= 581 and time <= 612; -0.025 if time >= 612 and time <= 652; otherwise 0} + 319.158 * {0.025 if time >= 612; otherwise 0}) / (1036 - 1.0025 * {2.98658 - 0.00671141 * time if time >= 296 and time <= 445; otherwise 0} + 45.2456 * {0.00671141 * time - 1.98658 if time >= 296 and time <= 445; 7.44928 - 0.0144928 * time if time >= 445 and time <= 514; otherwise 0} + 65.2559 * {0.0144928 * time - 6.44928 if time >= 445 and time <= 514; 21.56 - 0.04 * time if time >= 514 and time <= 539; otherwise 0} + 96.5567 * {0.04 * time - 20.56 if time >= 514 and time <= 539; 54.9 - 0.1 * time if time >= 539 and time <= 549; otherwise 0} + 140.544 * {0.1 * time - 53.9 if time >= 539 and time <= 549; 69.625 - 0.125 * time if time >= 549 and time <= 557; otherwise 0} + 173.369 * {0.125 * time - 68.625 if time >= 549 and time <= 557; 24.2083 - 0.0416667 * time if time >= 557 and time <= 581; otherwise 0} + 200.343 * {0.0416667 * time - 23.2083 if time >= 557 and time <= 581; 19.7419 - 0.0322581 * time if time >= 581 and time <= 612; otherwise 0} + 233.371 * {0.0322581 * time - 18.7419 if time >= 581 and time <= 612; 16.3 - 0.025 * time if time >= 612 and time <= 652; otherwise 0} + 319.158 * {0.025 * time - 15.3 if time >= 612; otherwise 0})
- vacc2 = (0.523869 * {-0.00555556 if time >= 307 and time <= 487; otherwise 0} + 15.7124 * {0.00555556 if time >= 307 and time <= 487; -0.0217391 if time >= 487 and time <= 533; otherwise 0} + 24.7466 * {0.0217391 if time >= 487 and time <= 533; -0.0526316 if time >= 533 and time <= 552; otherwise 0} + 34.8225 * {0.0526316 if time >= 533 and time <= 552; -0.333333 if time >= 552 and time <= 555; otherwise 0} + 36.5117 * {0.333333 if time >= 552 and time <= 555; -0.0714286 if time >= 555 and time <= 569; otherwise 0} + 43.0848 * {0.0714286 if time >= 555 and time <= 569; -0.0909091 if time >= 569 and time <= 580; otherwise 0} + 48.4664 * {0.0909091 if time >= 569 and time <= 580; -0.0232558 if time >= 580 and time <= 623; otherwise 0} + 57.4045 * {0.0232558 if time >= 580 and time <= 623; -0.0588235 if time >= 623 and time <= 640; otherwise 0} + 65.6338 * {0.0588235 if time >= 623 and time <= 640; -0.0833333 if time >= 640 and time <= 652; otherwise 0} + 77.2457 * {0.0833333 if time >= 640; otherwise 0}) / (1036 - 0.523869 * {2.70556 - 0.00555556 * time if time >= 307 and time <= 487; otherwise 0} + 15.7124 * {0.00555556 * time - 1.70556 if time >= 307 and time <= 487; 11.587 - 0.0217391 * time if time >= 487 and time <= 533; otherwise 0} + 24.7466 * {0.0217391 * time - 10.587 if time >= 487 and time <= 533; 29.0526 - 0.0526316 * time if time >= 533 and time <= 552; otherwise 0} + 34.8225 * {0.0526316 * time - 28.0526 if time >= 533 and time <= 552; 185 - 0.333333 * time if time >= 552 and time <= 555; otherwise 0} + 36.5117 * {0.333333 * time - 184 if time >= 552 and time <= 555; 40.6429 - 0.0714286 * time if time >= 555 and time <= 569; otherwise 0} + 43.0848 * {0.0714286 * time - 39.6429 if time >= 555 and time <= 569; 52.7273 - 0.0909091 * time if time >= 569 and time <= 580; otherwise 0} + 48.4664 * {0.0909091 * time - 51.7273 if time >= 569 and time <= 580; 14.4884 - 0.0232558 * time if time >= 580 and time <= 623; otherwise 0} + 57.4045 * {0.0232558 * time - 13.4884 if time >= 580 and time <= 623; 37.6471 - 0.0588235 * time if time >= 623 and time <= 640; otherwise 0} + 65.6338 * {0.0588235 * time - 36.6471 if time >= 623 and time <= 640; 54.3333 - 0.0833333 * time if time >= 640 and time <= 652; otherwise 0} + 77.2457 * {0.0833333 * time - 53.3333 if time >= 640; otherwise 0})
- vacc3 = (0.636062 * {-0.0111111 if time >= 638 and time <= 728; otherwise 0} + 11.4596 * {0.0111111 if time >= 638; otherwise 0}) / (1036 - 0.636062 * {8.08889 - 0.0111111 * time if time >= 638 and time <= 728; otherwise 0} + 11.4596 * {0.0111111 * time - 7.08889 if time >= 638; otherwise 0})
- I_0_sum = I_0 + I_0_0
- I_1_sum = I_0_1 + I_1 + I_1_1
- I_2_sum = I_0_2 + I_1_2 + I_2 + I_2_2
- I_3_sum = I_0_3 + I_1_3 + I_2_3 + I_3 + I_3_3
- I_4_sum = I_0_4 + I_1_4 + I_2_4 + I_3_4 + I_4 + I_4_4
- I_5_sum = I_0_5 + I_1_5 + I_2_5 + I_3_5 + I_4_5 + I_5 + I_5_5
- I_6_sum = I_0_0_6 + I_0_1_6 + I_0_2_6 + I_0_3_6 + I_0_4_6 + I_0_5_6 + I_0_6 + I_0_6_6 + I_0_7_6 + I_0_v_6 + I_1_0_6 + I_1_1_6 + I_1_2_6 + I_1_3_6 + I_1_4_6 + I_1_5_6 + I_1_6 + I_1_6_6 + I_1_7_6 + I_1_v_6 + I_2_2_6 + I_2_3_6 + I_2_4_6 + I_2_5_6 + I_2_6 + I_2_6_6 + I_2_7_6 + I_2_v_6 + I_3_2_6 + I_3_3_6 + I_3_4_6 + I_3_5_6 + I_3_6 + I_3_6_6 + I_3_7_6 + I_3_v_6 + I_4_2_6 + I_4_3_6 + I_4_4_6 + I_4_5_6 + I_4_6 + I_4_6_6 + I_4_7_6 + I_4_v_6 + I_5_5_6 + I_5_6 + I_5_6_6 + I_5_7_6 + I_5_v_6 + I_6 + I_6_6 + I_6_v_6
- I_7_sum = I_0_0_6_7 + I_0_0_7 + I_0_0_7_7 + I_0_0_v_7 + I_0_1_6_7 + I_0_1_7 + I_0_1_7_7 + I_0_1_v_7 + I_0_2_6_7 + I_0_2_7 + I_0_2_7_7 + I_0_2_v_7 + I_0_3_6_7 + I_0_3_7 + I_0_3_7_7 + I_0_3_v_7 + I_0_4_6_7 + I_0_4_7 + I_0_4_7_7 + I_0_4_v_7 + I_0_5_6_7 + I_0_5_7 + I_0_5_7_7 + I_0_5_v_7 + I_0_6_7 + I_0_6_v_7 + I_0_7 + I_0_7_7 + I_0_7_v_7 + I_0_v_6_7 + I_0_v_7 + I_0_v_7_7 + I_0_v_v_7 + I_1_0_6_7 + I_1_0_7 + I_1_0_7_7 + I_1_0_v_7 + I_1_1_6_7 + I_1_1_7 + I_1_1_7_7 + I_1_1_v_7 + I_1_2_6_7 + I_1_2_7 + I_1_2_7_7 + I_1_2_v_7 + I_1_3_6_7 + I_1_3_7 + I_1_3_7_7 + I_1_3_v_7 + I_1_4_6_7 + I_1_4_7 + I_1_4_7_7 + I_1_4_v_7 + I_1_5_6_7 + I_1_5_7 + I_1_5_7_7 + I_1_5_v_7 + I_1_6_7 + I_1_6_v_7 + I_1_7 + I_1_7_7 + I_1_7_v_7 + I_1_v_6_7 + I_1_v_7 + I_1_v_7_7 + I_1_v_v_7 + I_2_2_6_7 + I_2_2_7 + I_2_2_7_7 + I_2_2_v_7 + I_2_3_6_7 + I_2_3_7 + I_2_3_7_7 + I_2_3_v_7 + I_2_4_6_7 + I_2_4_7 + I_2_4_7_7 + I_2_4_v_7 + I_2_5_6_7 + I_2_5_7 + I_2_5_7_7 + I_2_5_v_7 + I_2_6_7 + I_2_6_v_7 + I_2_7 + I_2_7_7 + I_2_7_v_7 + I_2_v_6_7 + I_2_v_7 + I_2_v_7_7 + I_2_v_v_7 + I_3_2_6_7 + I_3_2_7 + I_3_2_7_7 + I_3_2_v_7 + I_3_3_6_7 + I_3_3_7 + I_3_3_7_7 + I_3_3_v_7 + I_3_4_6_7 + I_3_4_7 + I_3_4_7_7 + I_3_4_v_7 + I_3_5_6_7 + I_3_5_7 + I_3_5_7_7 + I_3_5_v_7 + I_3_6_7 + I_3_6_v_7 + I_3_7 + I_3_7_7 + I_3_7_v_7 + I_3_v_6_7 + I_3_v_7 + I_3_v_7_7 + I_3_v_v_7 + I_4_2_6_7 + I_4_2_7 + I_4_2_7_7 + I_4_2_v_7 + I_4_3_6_7 + I_4_3_7 + I_4_3_7_7 + I_4_3_v_7 + I_4_4_6_7 + I_4_4_7 + I_4_4_7_7 + I_4_4_v_7 + I_4_5_6_7 + I_4_5_7 + I_4_5_7_7 + I_4_5_v_7 + I_4_6_7 + I_4_6_v_7 + I_4_7 + I_4_7_7 + I_4_7_v_7 + I_4_v_6_7 + I_4_v_7 + I_4_v_7_7 + I_4_v_v_7 + I_5_5_6_7 + I_5_5_7 + I_5_5_7_7 + I_5_5_v_7 + I_5_6_7 + I_5_6_v_7 + I_5_7 + I_5_7_7 + I_5_7_v_7 + I_5_v_6_7 + I_5_v_7 + I_5_v_7_7 + I_5_v_v_7 + I_6_7 + I_6_v_7 + I_6_v_v_7 + I_7 + I_7_7 + I_7_v_7 + I_7_v_v_7
- N_sum = Sus + E_0 + E_0_0 + E_0_0_6 + E_0_0_6_7 + E_0_0_7 + E_0_0_7_7 + E_0_0_v_7 + E_0_1 + E_0_1_6 + E_0_1_6_7 + E_0_1_7 + E_0_1_7_7 + E_0_1_v_7 + E_0_2 + E_0_2_6 + E_0_2_6_7 + E_0_2_7 + E_0_2_7_7 + E_0_2_v_7 + E_0_3 + E_0_3_6 + E_0_3_6_7 + E_0_3_7 + E_0_3_7_7 + E_0_3_v_7 + E_0_4 + E_0_4_6 + E_0_4_6_7 + E_0_4_7 + E_0_4_7_7 + E_0_4_v_7 + E_0_5 + E_0_5_6 + E_0_5_6_7 + E_0_5_7 + E_0_5_7_7 + E_0_5_v_7 + E_0_6 + E_0_6_6 + E_0_6_7 + E_0_6_v_7 + E_0_7 + E_0_7_6 + E_0_7_7 + E_0_7_v_7 + E_0_v_6 + E_0_v_6_7 + E_0_v_7 + E_0_v_7_7 + E_0_v_v_7 + I_0 + I_0_0 + I_0_0_6 + I_0_0_6_7 + I_0_0_7 + I_0_0_7_7 + I_0_0_v_7 + I_0_1 + I_0_1_6 + I_0_1_6_7 + I_0_1_7 + I_0_1_7_7 + I_0_1_v_7 + I_0_2 + I_0_2_6 + I_0_2_6_7 + I_0_2_7 + I_0_2_7_7 + I_0_2_v_7 + I_0_3 + I_0_3_6 + I_0_3_6_7 + I_0_3_7 + I_0_3_7_7 + I_0_3_v_7 + I_0_4 + I_0_4_6 + I_0_4_6_7 + I_0_4_7 + I_0_4_7_7 + I_0_4_v_7 + I_0_5 + I_0_5_6 + I_0_5_6_7 + I_0_5_7 + I_0_5_7_7 + I_0_5_v_7 + I_0_6 + I_0_6_6 + I_0_6_7 + I_0_6_v_7 + I_0_7 + I_0_7_6 + I_0_7_7 + I_0_7_v_7 + I_0_v_6 + I_0_v_6_7 + I_0_v_7 + I_0_v_7_7 + I_0_v_v_7 + R_0 + R_0_0 + R_0_0_6 + R_0_0_6_7 + R_0_0_7 + R_0_0_7_7 + R_0_0_v + R_0_0_v_7 + R_0_1 + R_0_1_6 + R_0_1_6_7 + R_0_1_7 + R_0_1_7_7 + R_0_1_v + R_0_1_v_7 + R_0_2 + R_0_2_6 + R_0_2_6_7 + R_0_2_7 + R_0_2_7_7 + R_0_2_v + R_0_2_v_7 + R_0_3 + R_0_3_6 + R_0_3_6_7 + R_0_3_7 + R_0_3_7_7 + R_0_3_v + R_0_3_v_7 + R_0_4 + R_0_4_6 + R_0_4_6_7 + R_0_4_7 + R_0_4_7_7 + R_0_4_v + R_0_4_v_7 + R_0_5 + R_0_5_6 + R_0_5_6_7 + R_0_5_7 + R_0_5_7_7 + R_0_5_v + R_0_5_v_7 + R_0_6 + R_0_6_6 + R_0_6_7 + R_0_6_v + R_0_6_v_7 + R_0_7 + R_0_7_6 + R_0_7_7 + R_0_7_v + R_0_7_v_7 + R_0_v + R_0_v_6 + R_0_v_6_7 + R_0_v_7 + R_0_v_7_7 + R_0_v_v + R_0_v_v_7 + E_1 + E_1_0 + E_1_0_6 + E_1_0_6_7 + E_1_0_7 + E_1_0_7_7 + E_1_0_v_7 + E_1_1 + E_1_1_6 + E_1_1_6_7 + E_1_1_7 + E_1_1_7_7 + E_1_1_v_7 + E_1_2 + E_1_2_6 + E_1_2_6_7 + E_1_2_7 + E_1_2_7_7 + E_1_2_v_7 + E_1_3 + E_1_3_6 + E_1_3_6_7 + E_1_3_7 + E_1_3_7_7 + E_1_3_v_7 + E_1_4 + E_1_4_6 + E_1_4_6_7 + E_1_4_7 + E_1_4_7_7 + E_1_4_v_7 + E_1_5 + E_1_5_6 + E_1_5_6_7 + E_1_5_7 + E_1_5_7_7 + E_1_5_v_7 + E_1_6 + E_1_6_6 + E_1_6_7 + E_1_6_v_7 + E_1_7 + E_1_7_6 + E_1_7_7 + E_1_7_v_7 + E_1_v_6 + E_1_v_6_7 + E_1_v_7 + E_1_v_7_7 + E_1_v_v_7 + I_1 + I_1_0 + I_1_0_6 + I_1_0_6_7 + I_1_0_7 + I_1_0_7_7 + I_1_0_v_7 + I_1_1 + I_1_1_6 + I_1_1_6_7 + I_1_1_7 + I_1_1_7_7 + I_1_1_v_7 + I_1_2 + I_1_2_6 + I_1_2_6_7 + I_1_2_7 + I_1_2_7_7 + I_1_2_v_7 + I_1_3 + I_1_3_6 + I_1_3_6_7 + I_1_3_7 + I_1_3_7_7 + I_1_3_v_7 + I_1_4 + I_1_4_6 + I_1_4_6_7 + I_1_4_7 + I_1_4_7_7 + I_1_4_v_7 + I_1_5 + I_1_5_6 + I_1_5_6_7 + I_1_5_7 + I_1_5_7_7 + I_1_5_v_7 + I_1_6 + I_1_6_6 + I_1_6_7 + I_1_6_v_7 + I_1_7 + I_1_7_6 + I_1_7_7 + I_1_7_v_7 + I_1_v_6 + I_1_v_6_7 + I_1_v_7 + I_1_v_7_7 + I_1_v_v_7 + R_1 + R_1_0 + R_1_0_6 + R_1_0_6_7 + R_1_0_7 + R_1_0_7_7 + R_1_0_v + R_1_0_v_7 + R_1_1 + R_1_1_6 + R_1_1_6_7 + R_1_1_7 + R_1_1_7_7 + R_1_1_v + R_1_1_v_7 + R_1_2 + R_1_2_6 + R_1_2_6_7 + R_1_2_7 + R_1_2_7_7 + R_1_2_v + R_1_2_v_7 + R_1_3 + R_1_3_6 + R_1_3_6_7 + R_1_3_7 + R_1_3_7_7 + R_1_3_v + R_1_3_v_7 + R_1_4 + R_1_4_6 + R_1_4_6_7 + R_1_4_7 + R_1_4_7_7 + R_1_4_v + R_1_4_v_7 + R_1_5 + R_1_5_6 + R_1_5_6_7 + R_1_5_7 + R_1_5_7_7 + R_1_5_v + R_1_5_v_7 + R_1_6 + R_1_6_6 + R_1_6_7 + R_1_6_v + R_1_6_v_7 + R_1_7 + R_1_7_6 + R_1_7_7 + R_1_7_v + R_1_7_v_7 + R_1_v + R_1_v_6 + R_1_v_6_7 + R_1_v_7 + R_1_v_7_7 + R_1_v_v + R_1_v_v_7 + E_2 + E_2_2 + E_2_2_6 + E_2_2_6_7 + E_2_2_7 + E_2_2_7_7 + E_2_2_v_7 + E_2_3 + E_2_3_6 + E_2_3_6_7 + E_2_3_7 + E_2_3_7_7 + E_2_3_v_7 + E_2_4 + E_2_4_6 + E_2_4_6_7 + E_2_4_7 + E_2_4_7_7 + E_2_4_v_7 + E_2_5 + E_2_5_6 + E_2_5_6_7 + E_2_5_7 + E_2_5_7_7 + E_2_5_v_7 + E_2_6 + E_2_6_6 + E_2_6_7 + E_2_6_v_7 + E_2_7 + E_2_7_6 + E_2_7_7 + E_2_7_v_7 + E_2_v_6 + E_2_v_6_7 + E_2_v_7 + E_2_v_7_7 + E_2_v_v_7 + I_2 + I_2_2 + I_2_2_6 + I_2_2_6_7 + I_2_2_7 + I_2_2_7_7 + I_2_2_v_7 + I_2_3 + I_2_3_6 + I_2_3_6_7 + I_2_3_7 + I_2_3_7_7 + I_2_3_v_7 + I_2_4 + I_2_4_6 + I_2_4_6_7 + I_2_4_7 + I_2_4_7_7 + I_2_4_v_7 + I_2_5 + I_2_5_6 + I_2_5_6_7 + I_2_5_7 + I_2_5_7_7 + I_2_5_v_7 + I_2_6 + I_2_6_6 + I_2_6_7 + I_2_6_v_7 + I_2_7 + I_2_7_6 + I_2_7_7 + I_2_7_v_7 + I_2_v_6 + I_2_v_6_7 + I_2_v_7 + I_2_v_7_7 + I_2_v_v_7 + R_2 + R_2_2 + R_2_2_6 + R_2_2_6_7 + R_2_2_7 + R_2_2_7_7 + R_2_2_v + R_2_2_v_7 + R_2_3 + R_2_3_6 + R_2_3_6_7 + R_2_3_7 + R_2_3_7_7 + R_2_3_v + R_2_3_v_7 + R_2_4 + R_2_4_6 + R_2_4_6_7 + R_2_4_7 + R_2_4_7_7 + R_2_4_v + R_2_4_v_7 + R_2_5 + R_2_5_6 + R_2_5_6_7 + R_2_5_7 + R_2_5_7_7 + R_2_5_v + R_2_5_v_7 + R_2_6 + R_2_6_6 + R_2_6_7 + R_2_6_v + R_2_6_v_7 + R_2_7 + R_2_7_6 + R_2_7_7 + R_2_7_v + R_2_7_v_7 + R_2_v + R_2_v_6 + R_2_v_6_7 + R_2_v_7 + R_2_v_7_7 + R_2_v_v + R_2_v_v_7 + E_3 + E_3_2 + E_3_2_6 + E_3_2_6_7 + E_3_2_7 + E_3_2_7_7 + E_3_2_v_7 + E_3_3 + E_3_3_6 + E_3_3_6_7 + E_3_3_7 + E_3_3_7_7 + E_3_3_v_7 + E_3_4 + E_3_4_6 + E_3_4_6_7 + E_3_4_7 + E_3_4_7_7 + E_3_4_v_7 + E_3_5 + E_3_5_6 + E_3_5_6_7 + E_3_5_7 + E_3_5_7_7 + E_3_5_v_7 + E_3_6 + E_3_6_6 + E_3_6_7 + E_3_6_v_7 + E_3_7 + E_3_7_6 + E_3_7_7 + E_3_7_v_7 + E_3_v_6 + E_3_v_6_7 + E_3_v_7 + E_3_v_7_7 + E_3_v_v_7 + I_3 + I_3_2 + I_3_2_6 + I_3_2_6_7 + I_3_2_7 + I_3_2_7_7 + I_3_2_v_7 + I_3_3 + I_3_3_6 + I_3_3_6_7 + I_3_3_7 + I_3_3_7_7 + I_3_3_v_7 + I_3_4 + I_3_4_6 + I_3_4_6_7 + I_3_4_7 + I_3_4_7_7 + I_3_4_v_7 + I_3_5 + I_3_5_6 + I_3_5_6_7 + I_3_5_7 + I_3_5_7_7 + I_3_5_v_7 + I_3_6 + I_3_6_6 + I_3_6_7 + I_3_6_v_7 + I_3_7 + I_3_7_6 + I_3_7_7 + I_3_7_v_7 + I_3_v_6 + I_3_v_6_7 + I_3_v_7 + I_3_v_7_7 + I_3_v_v_7 + R_3 + R_3_2 + R_3_2_6 + R_3_2_6_7 + R_3_2_7 + R_3_2_7_7 + R_3_2_v + R_3_2_v_7 + R_3_3 + R_3_3_6 + R_3_3_6_7 + R_3_3_7 + R_3_3_7_7 + R_3_3_v + R_3_3_v_7 + R_3_4 + R_3_4_6 + R_3_4_6_7 + R_3_4_7 + R_3_4_7_7 + R_3_4_v + R_3_4_v_7 + R_3_5 + R_3_5_6 + R_3_5_6_7 + R_3_5_7 + R_3_5_7_7 + R_3_5_v + R_3_5_v_7 + R_3_6 + R_3_6_6 + R_3_6_7 + R_3_6_v + R_3_6_v_7 + R_3_7 + R_3_7_6 + R_3_7_7 + R_3_7_v + R_3_7_v_7 + R_3_v + R_3_v_6 + R_3_v_6_7 + R_3_v_7 + R_3_v_7_7 + R_3_v_v + R_3_v_v_7 + E_4 + E_4_2 + E_4_2_6 + E_4_2_6_7 + E_4_2_7 + E_4_2_7_7 + E_4_2_v_7 + E_4_3 + E_4_3_6 + E_4_3_6_7 + E_4_3_7 + E_4_3_7_7 + E_4_3_v_7 + E_4_4 + E_4_4_6 + E_4_4_6_7 + E_4_4_7 + E_4_4_7_7 + E_4_4_v_7 + E_4_5 + E_4_5_6 + E_4_5_6_7 + E_4_5_7 + E_4_5_7_7 + E_4_5_v_7 + E_4_6 + E_4_6_6 + E_4_6_7 + E_4_6_v_7 + E_4_7 + E_4_7_6 + E_4_7_7 + E_4_7_v_7 + E_4_v_6 + E_4_v_6_7 + E_4_v_7 + E_4_v_7_7 + E_4_v_v_7 + I_4 + I_4_2 + I_4_2_6 + I_4_2_6_7 + I_4_2_7 + I_4_2_7_7 + I_4_2_v_7 + I_4_3 + I_4_3_6 + I_4_3_6_7 + I_4_3_7 + I_4_3_7_7 + I_4_3_v_7 + I_4_4 + I_4_4_6 + I_4_4_6_7 + I_4_4_7 + I_4_4_7_7 + I_4_4_v_7 + I_4_5 + I_4_5_6 + I_4_5_6_7 + I_4_5_7 + I_4_5_7_7 + I_4_5_v_7 + I_4_6 + I_4_6_6 + I_4_6_7 + I_4_6_v_7 + I_4_7 + I_4_7_6 + I_4_7_7 + I_4_7_v_7 + I_4_v_6 + I_4_v_6_7 + I_4_v_7 + I_4_v_7_7 + I_4_v_v_7 + R_4 + R_4_2 + R_4_2_6 + R_4_2_6_7 + R_4_2_7 + R_4_2_7_7 + R_4_2_v + R_4_2_v_7 + R_4_3 + R_4_3_6 + R_4_3_6_7 + R_4_3_7 + R_4_3_7_7 + R_4_3_v + R_4_3_v_7 + R_4_4 + R_4_4_6 + R_4_4_6_7 + R_4_4_7 + R_4_4_7_7 + R_4_4_v + R_4_4_v_7 + R_4_5 + R_4_5_6 + R_4_5_6_7 + R_4_5_7 + R_4_5_7_7 + R_4_5_v + R_4_5_v_7 + R_4_6 + R_4_6_6 + R_4_6_7 + R_4_6_v + R_4_6_v_7 + R_4_7 + R_4_7_6 + R_4_7_7 + R_4_7_v + R_4_7_v_7 + R_4_v + R_4_v_6 + R_4_v_6_7 + R_4_v_7 + R_4_v_7_7 + R_4_v_v + R_4_v_v_7 + E_5 + E_5_5 + E_5_5_6 + E_5_5_6_7 + E_5_5_7 + E_5_5_7_7 + E_5_5_v_7 + E_5_6 + E_5_6_6 + E_5_6_7 + E_5_6_v_7 + E_5_7 + E_5_7_6 + E_5_7_7 + E_5_7_v_7 + E_5_v_6 + E_5_v_6_7 + E_5_v_7 + E_5_v_7_7 + E_5_v_v_7 + I_5 + I_5_5 + I_5_5_6 + I_5_5_6_7 + I_5_5_7 + I_5_5_7_7 + I_5_5_v_7 + I_5_6 + I_5_6_6 + I_5_6_7 + I_5_6_v_7 + I_5_7 + I_5_7_6 + I_5_7_7 + I_5_7_v_7 + I_5_v_6 + I_5_v_6_7 + I_5_v_7 + I_5_v_7_7 + I_5_v_v_7 + R_5 + R_5_5 + R_5_5_6 + R_5_5_6_7 + R_5_5_7 + R_5_5_7_7 + R_5_5_v + R_5_5_v_7 + R_5_6 + R_5_6_6 + R_5_6_7 + R_5_6_v + R_5_6_v_7 + R_5_7 + R_5_7_6 + R_5_7_7 + R_5_7_v + R_5_7_v_7 + R_5_v + R_5_v_6 + R_5_v_6_7 + R_5_v_7 + R_5_v_7_7 + R_5_v_v + R_5_v_v_7 + E_6 + E_6_6 + E_6_7 + E_6_v_6 + E_6_v_7 + E_6_v_v_7 + I_6 + I_6_6 + I_6_7 + I_6_v_6 + I_6_v_7 + I_6_v_v_7 + R_6 + R_6_6 + R_6_6_v + R_6_7 + R_6_7_v + R_6_v + R_6_v_6 + R_6_v_7 + R_6_v_v + R_6_v_v_7 + E_7 + E_7_6 + E_7_7 + E_7_v_6 + E_7_v_7 + E_7_v_v_7 + I_7 + I_7_6 + I_7_7 + I_7_v_6 + I_7_v_7 + I_7_v_v_7 + R_7 + R_7_6 + R_7_6_v + R_7_7 + R_7_7_v + R_7_v + R_7_v_6 + R_7_v_7 + R_7_v_v + R_7_v_v_7 + E_v_0 + E_v_0_6 + E_v_0_6_7 + E_v_0_7 + E_v_0_7_7 + E_v_0_v_7 + E_v_1 + E_v_1_6 + E_v_1_6_7 + E_v_1_7 + E_v_1_7_7 + E_v_1_v_7 + E_v_2 + E_v_2_6 + E_v_2_6_7 + E_v_2_7 + E_v_2_7_7 + E_v_2_v_7 + E_v_3 + E_v_3_6 + E_v_3_6_7 + E_v_3_7 + E_v_3_7_7 + E_v_3_v_7 + E_v_4 + E_v_4_6 + E_v_4_6_7 + E_v_4_7 + E_v_4_7_7 + E_v_4_v_7 + E_v_5 + E_v_5_6 + E_v_5_6_7 + E_v_5_7 + E_v_5_7_7 + E_v_5_v_7 + E_v_6 + E_v_6_6 + E_v_6_7 + E_v_6_v_7 + E_v_7 + E_v_7_6 + E_v_7_7 + E_v_7_v_7 + E_v_v_6 + E_v_v_6_7 + E_v_v_7 + E_v_v_7_7 + E_v_v_v_7 + I_v_0 + I_v_0_6 + I_v_0_6_7 + I_v_0_7 + I_v_0_7_7 + I_v_0_v_7 + I_v_1 + I_v_1_6 + I_v_1_6_7 + I_v_1_7 + I_v_1_7_7 + I_v_1_v_7 + I_v_2 + I_v_2_6 + I_v_2_6_7 + I_v_2_7 + I_v_2_7_7 + I_v_2_v_7 + I_v_3 + I_v_3_6 + I_v_3_6_7 + I_v_3_7 + I_v_3_7_7 + I_v_3_v_7 + I_v_4 + I_v_4_6 + I_v_4_6_7 + I_v_4_7 + I_v_4_7_7 + I_v_4_v_7 + I_v_5 + I_v_5_6 + I_v_5_6_7 + I_v_5_7 + I_v_5_7_7 + I_v_5_v_7 + I_v_6 + I_v_6_6 + I_v_6_7 + I_v_6_v_7 + I_v_7 + I_v_7_6 + I_v_7_7 + I_v_7_v_7 + I_v_v_6 + I_v_v_6_7 + I_v_v_7 + I_v_v_7_7 + I_v_v_v_7 + R_v + R_v_0 + R_v_0_6 + R_v_0_6_7 + R_v_0_7 + R_v_0_7_7 + R_v_0_v + R_v_0_v_7 + R_v_1 + R_v_1_6 + R_v_1_6_7 + R_v_1_7 + R_v_1_7_7 + R_v_1_v + R_v_1_v_7 + R_v_2 + R_v_2_6 + R_v_2_6_7 + R_v_2_7 + R_v_2_7_7 + R_v_2_v + R_v_2_v_7 + R_v_3 + R_v_3_6 + R_v_3_6_7 + R_v_3_7 + R_v_3_7_7 + R_v_3_v + R_v_3_v_7 + R_v_4 + R_v_4_6 + R_v_4_6_7 + R_v_4_7 + R_v_4_7_7 + R_v_4_v + R_v_4_v_7 + R_v_5 + R_v_5_6 + R_v_5_6_7 + R_v_5_7 + R_v_5_7_7 + R_v_5_v + R_v_5_v_7 + R_v_6 + R_v_6_6 + R_v_6_7 + R_v_6_v + R_v_6_v_7 + R_v_7 + R_v_7_6 + R_v_7_7 + R_v_7_v + R_v_7_v_7 + R_v_v + R_v_v_6 + R_v_v_6_7 + R_v_v_7 + R_v_v_7_7 + R_v_v_v + R_v_v_v_7
- R_1x_sum = E_0_0 + E_0_1 + E_0_2 + E_0_3 + E_0_4 + E_0_5 + E_0_6 + E_0_7 + I_0_0 + I_0_1 + I_0_2 + I_0_3 + I_0_4 + I_0_5 + I_0_6 + I_0_7 + R_0 + E_1_0 + E_1_1 + E_1_2 + E_1_3 + E_1_4 + E_1_5 + E_1_6 + E_1_7 + I_1_0 + I_1_1 + I_1_2 + I_1_3 + I_1_4 + I_1_5 + I_1_6 + I_1_7 + R_1 + E_2_2 + E_2_3 + E_2_4 + E_2_5 + E_2_6 + E_2_7 + I_2_2 + I_2_3 + I_2_4 + I_2_5 + I_2_6 + I_2_7 + R_2 + E_3_2 + E_3_3 + E_3_4 + E_3_5 + E_3_6 + E_3_7 + I_3_2 + I_3_3 + I_3_4 + I_3_5 + I_3_6 + I_3_7 + R_3 + E_4_2 + E_4_3 + E_4_4 + E_4_5 + E_4_6 + E_4_7 + I_4_2 + I_4_3 + I_4_4 + I_4_5 + I_4_6 + I_4_7 + R_4 + E_5_5 + E_5_6 + E_5_7 + I_5_5 + I_5_6 + I_5_7 + R_5 + E_6_6 + E_6_7 + I_6_6 + I_6_7 + R_6 + E_7_6 + E_7_7 + I_7_6 + I_7_7 + R_7 + E_v_0 + E_v_1 + E_v_2 + E_v_3 + E_v_4 + E_v_5 + E_v_6 + E_v_7 + I_v_0 + I_v_1 + I_v_2 + I_v_3 + I_v_4 + I_v_5 + I_v_6 + I_v_7 + R_v
- R_2x_sum = E_0_0_6 + E_0_0_6_7 + E_0_0_7 + E_0_0_7_7 + E_0_0_v_7 + E_0_1_6 + E_0_1_6_7 + E_0_1_7 + E_0_1_7_7 + E_0_1_v_7 + E_0_2_6 + E_0_2_6_7 + E_0_2_7 + E_0_2_7_7 + E_0_2_v_7 + E_0_3_6 + E_0_3_6_7 + E_0_3_7 + E_0_3_7_7 + E_0_3_v_7 + E_0_4_6 + E_0_4_6_7 + E_0_4_7 + E_0_4_7_7 + E_0_4_v_7 + E_0_5_6 + E_0_5_6_7 + E_0_5_7 + E_0_5_7_7 + E_0_5_v_7 + E_0_6_6 + E_0_6_7 + E_0_6_v_7 + E_0_7_6 + E_0_7_7 + E_0_7_v_7 + E_0_v_6 + E_0_v_6_7 + E_0_v_7 + E_0_v_7_7 + E_0_v_v_7 + I_0_0_6 + I_0_0_6_7 + I_0_0_7 + I_0_0_7_7 + I_0_0_v_7 + I_0_1_6 + I_0_1_6_7 + I_0_1_7 + I_0_1_7_7 + I_0_1_v_7 + I_0_2_6 + I_0_2_6_7 + I_0_2_7 + I_0_2_7_7 + I_0_2_v_7 + I_0_3_6 + I_0_3_6_7 + I_0_3_7 + I_0_3_7_7 + I_0_3_v_7 + I_0_4_6 + I_0_4_6_7 + I_0_4_7 + I_0_4_7_7 + I_0_4_v_7 + I_0_5_6 + I_0_5_6_7 + I_0_5_7 + I_0_5_7_7 + I_0_5_v_7 + I_0_6_6 + I_0_6_7 + I_0_6_v_7 + I_0_7_6 + I_0_7_7 + I_0_7_v_7 + I_0_v_6 + I_0_v_6_7 + I_0_v_7 + I_0_v_7_7 + I_0_v_v_7 + R_0_0 + R_0_0_6 + R_0_0_6_7 + R_0_0_7 + R_0_0_7_7 + R_0_0_v + R_0_0_v_7 + R_0_1 + R_0_1_6 + R_0_1_6_7 + R_0_1_7 + R_0_1_7_7 + R_0_1_v + R_0_1_v_7 + R_0_2 + R_0_2_6 + R_0_2_6_7 + R_0_2_7 + R_0_2_7_7 + R_0_2_v + R_0_2_v_7 + R_0_3 + R_0_3_6 + R_0_3_6_7 + R_0_3_7 + R_0_3_7_7 + R_0_3_v + R_0_3_v_7 + R_0_4 + R_0_4_6 + R_0_4_6_7 + R_0_4_7 + R_0_4_7_7 + R_0_4_v + R_0_4_v_7 + R_0_5 + R_0_5_6 + R_0_5_6_7 + R_0_5_7 + R_0_5_7_7 + R_0_5_v + R_0_5_v_7 + R_0_6 + R_0_6_6 + R_0_6_7 + R_0_6_v + R_0_6_v_7 + R_0_7 + R_0_7_6 + R_0_7_7 + R_0_7_v + R_0_7_v_7 + R_0_v + R_0_v_6 + R_0_v_6_7 + R_0_v_7 + R_0_v_7_7 + R_0_v_v + R_0_v_v_7 + E_1_0_6 + E_1_0_6_7 + E_1_0_7 + E_1_0_7_7 + E_1_0_v_7 + E_1_1_6 + E_1_1_6_7 + E_1_1_7 + E_1_1_7_7 + E_1_1_v_7 + E_1_2_6 + E_1_2_6_7 + E_1_2_7 + E_1_2_7_7 + E_1_2_v_7 + E_1_3_6 + E_1_3_6_7 + E_1_3_7 + E_1_3_7_7 + E_1_3_v_7 + E_1_4_6 + E_1_4_6_7 + E_1_4_7 + E_1_4_7_7 + E_1_4_v_7 + E_1_5_6 + E_1_5_6_7 + E_1_5_7 + E_1_5_7_7 + E_1_5_v_7 + E_1_6_6 + E_1_6_7 + E_1_6_v_7 + E_1_7_6 + E_1_7_7 + E_1_7_v_7 + E_1_v_6 + E_1_v_6_7 + E_1_v_7 + E_1_v_7_7 + E_1_v_v_7 + I_1_0_6 + I_1_0_6_7 + I_1_0_7 + I_1_0_7_7 + I_1_0_v_7 + I_1_1_6 + I_1_1_6_7 + I_1_1_7 + I_1_1_7_7 + I_1_1_v_7 + I_1_2_6 + I_1_2_6_7 + I_1_2_7 + I_1_2_7_7 + I_1_2_v_7 + I_1_3_6 + I_1_3_6_7 + I_1_3_7 + I_1_3_7_7 + I_1_3_v_7 + I_1_4_6 + I_1_4_6_7 + I_1_4_7 + I_1_4_7_7 + I_1_4_v_7 + I_1_5_6 + I_1_5_6_7 + I_1_5_7 + I_1_5_7_7 + I_1_5_v_7 + I_1_6_6 + I_1_6_7 + I_1_6_v_7 + I_1_7_6 + I_1_7_7 + I_1_7_v_7 + I_1_v_6 + I_1_v_6_7 + I_1_v_7 + I_1_v_7_7 + I_1_v_v_7 + R_1_0 + R_1_0_6 + R_1_0_6_7 + R_1_0_7 + R_1_0_7_7 + R_1_0_v + R_1_0_v_7 + R_1_1 + R_1_1_6 + R_1_1_6_7 + R_1_1_7 + R_1_1_7_7 + R_1_1_v + R_1_1_v_7 + R_1_2 + R_1_2_6 + R_1_2_6_7 + R_1_2_7 + R_1_2_7_7 + R_1_2_v + R_1_2_v_7 + R_1_3 + R_1_3_6 + R_1_3_6_7 + R_1_3_7 + R_1_3_7_7 + R_1_3_v + R_1_3_v_7 + R_1_4 + R_1_4_6 + R_1_4_6_7 + R_1_4_7 + R_1_4_7_7 + R_1_4_v + R_1_4_v_7 + R_1_5 + R_1_5_6 + R_1_5_6_7 + R_1_5_7 + R_1_5_7_7 + R_1_5_v + R_1_5_v_7 + R_1_6 + R_1_6_6 + R_1_6_7 + R_1_6_v + R_1_6_v_7 + R_1_7 + R_1_7_6 + R_1_7_7 + R_1_7_v + R_1_7_v_7 + R_1_v + R_1_v_6 + R_1_v_6_7 + R_1_v_7 + R_1_v_7_7 + R_1_v_v + R_1_v_v_7 + E_2_2_6 + E_2_2_6_7 + E_2_2_7 + E_2_2_7_7 + E_2_2_v_7 + E_2_3_6 + E_2_3_6_7 + E_2_3_7 + E_2_3_7_7 + E_2_3_v_7 + E_2_4_6 + E_2_4_6_7 + E_2_4_7 + E_2_4_7_7 + E_2_4_v_7 + E_2_5_6 + E_2_5_6_7 + E_2_5_7 + E_2_5_7_7 + E_2_5_v_7 + E_2_6_6 + E_2_6_7 + E_2_6_v_7 + E_2_7_6 + E_2_7_7 + E_2_7_v_7 + E_2_v_6 + E_2_v_6_7 + E_2_v_7 + E_2_v_7_7 + E_2_v_v_7 + I_2_2_6 + I_2_2_6_7 + I_2_2_7 + I_2_2_7_7 + I_2_2_v_7 + I_2_3_6 + I_2_3_6_7 + I_2_3_7 + I_2_3_7_7 + I_2_3_v_7 + I_2_4_6 + I_2_4_6_7 + I_2_4_7 + I_2_4_7_7 + I_2_4_v_7 + I_2_5_6 + I_2_5_6_7 + I_2_5_7 + I_2_5_7_7 + I_2_5_v_7 + I_2_6_6 + I_2_6_7 + I_2_6_v_7 + I_2_7_6 + I_2_7_7 + I_2_7_v_7 + I_2_v_6 + I_2_v_6_7 + I_2_v_7 + I_2_v_7_7 + I_2_v_v_7 + R_2_2 + R_2_2_6 + R_2_2_6_7 + R_2_2_7 + R_2_2_7_7 + R_2_2_v + R_2_2_v_7 + R_2_3 + R_2_3_6 + R_2_3_6_7 + R_2_3_7 + R_2_3_7_7 + R_2_3_v + R_2_3_v_7 + R_2_4 + R_2_4_6 + R_2_4_6_7 + R_2_4_7 + R_2_4_7_7 + R_2_4_v + R_2_4_v_7 + R_2_5 + R_2_5_6 + R_2_5_6_7 + R_2_5_7 + R_2_5_7_7 + R_2_5_v + R_2_5_v_7 + R_2_6 + R_2_6_6 + R_2_6_7 + R_2_6_v + R_2_6_v_7 + R_2_7 + R_2_7_6 + R_2_7_7 + R_2_7_v + R_2_7_v_7 + R_2_v + R_2_v_6 + R_2_v_6_7 + R_2_v_7 + R_2_v_7_7 + R_2_v_v + R_2_v_v_7 + E_3_2_6 + E_3_2_6_7 + E_3_2_7 + E_3_2_7_7 + E_3_2_v_7 + E_3_3_6 + E_3_3_6_7 + E_3_3_7 + E_3_3_7_7 + E_3_3_v_7 + E_3_4_6 + E_3_4_6_7 + E_3_4_7 + E_3_4_7_7 + E_3_4_v_7 + E_3_5_6 + E_3_5_6_7 + E_3_5_7 + E_3_5_7_7 + E_3_5_v_7 + E_3_6_6 + E_3_6_7 + E_3_6_v_7 + E_3_7_6 + E_3_7_7 + E_3_7_v_7 + E_3_v_6 + E_3_v_6_7 + E_3_v_7 + E_3_v_7_7 + E_3_v_v_7 + I_3_2_6 + I_3_2_6_7 + I_3_2_7 + I_3_2_7_7 + I_3_2_v_7 + I_3_3_6 + I_3_3_6_7 + I_3_3_7 + I_3_3_7_7 + I_3_3_v_7 + I_3_4_6 + I_3_4_6_7 + I_3_4_7 + I_3_4_7_7 + I_3_4_v_7 + I_3_5_6 + I_3_5_6_7 + I_3_5_7 + I_3_5_7_7 + I_3_5_v_7 + I_3_6_6 + I_3_6_7 + I_3_6_v_7 + I_3_7_6 + I_3_7_7 + I_3_7_v_7 + I_3_v_6 + I_3_v_6_7 + I_3_v_7 + I_3_v_7_7 + I_3_v_v_7 + R_3_2 + R_3_2_6 + R_3_2_6_7 + R_3_2_7 + R_3_2_7_7 + R_3_2_v + R_3_2_v_7 + R_3_3 + R_3_3_6 + R_3_3_6_7 + R_3_3_7 + R_3_3_7_7 + R_3_3_v + R_3_3_v_7 + R_3_4 + R_3_4_6 + R_3_4_6_7 + R_3_4_7 + R_3_4_7_7 + R_3_4_v + R_3_4_v_7 + R_3_5 + R_3_5_6 + R_3_5_6_7 + R_3_5_7 + R_3_5_7_7 + R_3_5_v + R_3_5_v_7 + R_3_6 + R_3_6_6 + R_3_6_7 + R_3_6_v + R_3_6_v_7 + R_3_7 + R_3_7_6 + R_3_7_7 + R_3_7_v + R_3_7_v_7 + R_3_v + R_3_v_6 + R_3_v_6_7 + R_3_v_7 + R_3_v_7_7 + R_3_v_v + R_3_v_v_7 + E_4_2_6 + E_4_2_6_7 + E_4_2_7 + E_4_2_7_7 + E_4_2_v_7 + E_4_3_6 + E_4_3_6_7 + E_4_3_7 + E_4_3_7_7 + E_4_3_v_7 + E_4_4_6 + E_4_4_6_7 + E_4_4_7 + E_4_4_7_7 + E_4_4_v_7 + E_4_5_6 + E_4_5_6_7 + E_4_5_7 + E_4_5_7_7 + E_4_5_v_7 + E_4_6_6 + E_4_6_7 + E_4_6_v_7 + E_4_7_6 + E_4_7_7 + E_4_7_v_7 + E_4_v_6 + E_4_v_6_7 + E_4_v_7 + E_4_v_7_7 + E_4_v_v_7 + I_4_2_6 + I_4_2_6_7 + I_4_2_7 + I_4_2_7_7 + I_4_2_v_7 + I_4_3_6 + I_4_3_6_7 + I_4_3_7 + I_4_3_7_7 + I_4_3_v_7 + I_4_4_6 + I_4_4_6_7 + I_4_4_7 + I_4_4_7_7 + I_4_4_v_7 + I_4_5_6 + I_4_5_6_7 + I_4_5_7 + I_4_5_7_7 + I_4_5_v_7 + I_4_6_6 + I_4_6_7 + I_4_6_v_7 + I_4_7_6 + I_4_7_7 + I_4_7_v_7 + I_4_v_6 + I_4_v_6_7 + I_4_v_7 + I_4_v_7_7 + I_4_v_v_7 + R_4_2 + R_4_2_6 + R_4_2_6_7 + R_4_2_7 + R_4_2_7_7 + R_4_2_v + R_4_2_v_7 + R_4_3 + R_4_3_6 + R_4_3_6_7 + R_4_3_7 + R_4_3_7_7 + R_4_3_v + R_4_3_v_7 + R_4_4 + R_4_4_6 + R_4_4_6_7 + R_4_4_7 + R_4_4_7_7 + R_4_4_v + R_4_4_v_7 + R_4_5 + R_4_5_6 + R_4_5_6_7 + R_4_5_7 + R_4_5_7_7 + R_4_5_v + R_4_5_v_7 + R_4_6 + R_4_6_6 + R_4_6_7 + R_4_6_v + R_4_6_v_7 + R_4_7 + R_4_7_6 + R_4_7_7 + R_4_7_v + R_4_7_v_7 + R_4_v + R_4_v_6 + R_4_v_6_7 + R_4_v_7 + R_4_v_7_7 + R_4_v_v + R_4_v_v_7 + E_5_5_6 + E_5_5_6_7 + E_5_5_7 + E_5_5_7_7 + E_5_5_v_7 + E_5_6_6 + E_5_6_7 + E_5_6_v_7 + E_5_7_6 + E_5_7_7 + E_5_7_v_7 + E_5_v_6 + E_5_v_6_7 + E_5_v_7 + E_5_v_7_7 + E_5_v_v_7 + I_5_5_6 + I_5_5_6_7 + I_5_5_7 + I_5_5_7_7 + I_5_5_v_7 + I_5_6_6 + I_5_6_7 + I_5_6_v_7 + I_5_7_6 + I_5_7_7 + I_5_7_v_7 + I_5_v_6 + I_5_v_6_7 + I_5_v_7 + I_5_v_7_7 + I_5_v_v_7 + R_5_5 + R_5_5_6 + R_5_5_6_7 + R_5_5_7 + R_5_5_7_7 + R_5_5_v + R_5_5_v_7 + R_5_6 + R_5_6_6 + R_5_6_7 + R_5_6_v + R_5_6_v_7 + R_5_7 + R_5_7_6 + R_5_7_7 + R_5_7_v + R_5_7_v_7 + R_5_v + R_5_v_6 + R_5_v_6_7 + R_5_v_7 + R_5_v_7_7 + R_5_v_v + R_5_v_v_7 + E_6_v_6 + E_6_v_7 + E_6_v_v_7 + I_6_v_6 + I_6_v_7 + I_6_v_v_7 + R_6_6 + R_6_6_v + R_6_7 + R_6_7_v + R_6_v + R_6_v_6 + R_6_v_7 + R_6_v_v + R_6_v_v_7 + E_7_v_6 + E_7_v_7 + E_7_v_v_7 + I_7_v_6 + I_7_v_7 + I_7_v_v_7 + R_7_6 + R_7_6_v + R_7_7 + R_7_7_v + R_7_v + R_7_v_6 + R_7_v_7 + R_7_v_v + R_7_v_v_7 + E_v_0_6 + E_v_0_6_7 + E_v_0_7 + E_v_0_7_7 + E_v_0_v_7 + E_v_1_6 + E_v_1_6_7 + E_v_1_7 + E_v_1_7_7 + E_v_1_v_7 + E_v_2_6 + E_v_2_6_7 + E_v_2_7 + E_v_2_7_7 + E_v_2_v_7 + E_v_3_6 + E_v_3_6_7 + E_v_3_7 + E_v_3_7_7 + E_v_3_v_7 + E_v_4_6 + E_v_4_6_7 + E_v_4_7 + E_v_4_7_7 + E_v_4_v_7 + E_v_5_6 + E_v_5_6_7 + E_v_5_7 + E_v_5_7_7 + E_v_5_v_7 + E_v_6_6 + E_v_6_7 + E_v_6_v_7 + E_v_7_6 + E_v_7_7 + E_v_7_v_7 + E_v_v_6 + E_v_v_6_7 + E_v_v_7 + E_v_v_7_7 + E_v_v_v_7 + I_v_0_6 + I_v_0_6_7 + I_v_0_7 + I_v_0_7_7 + I_v_0_v_7 + I_v_1_6 + I_v_1_6_7 + I_v_1_7 + I_v_1_7_7 + I_v_1_v_7 + I_v_2_6 + I_v_2_6_7 + I_v_2_7 + I_v_2_7_7 + I_v_2_v_7 + I_v_3_6 + I_v_3_6_7 + I_v_3_7 + I_v_3_7_7 + I_v_3_v_7 + I_v_4_6 + I_v_4_6_7 + I_v_4_7 + I_v_4_7_7 + I_v_4_v_7 + I_v_5_6 + I_v_5_6_7 + I_v_5_7 + I_v_5_7_7 + I_v_5_v_7 + I_v_6_6 + I_v_6_7 + I_v_6_v_7 + I_v_7_6 + I_v_7_7 + I_v_7_v_7 + I_v_v_6 + I_v_v_6_7 + I_v_v_7 + I_v_v_7_7 + I_v_v_v_7 + R_v_0 + R_v_0_6 + R_v_0_6_7 + R_v_0_7 + R_v_0_7_7 + R_v_0_v + R_v_0_v_7 + R_v_1 + R_v_1_6 + R_v_1_6_7 + R_v_1_7 + R_v_1_7_7 + R_v_1_v + R_v_1_v_7 + R_v_2 + R_v_2_6 + R_v_2_6_7 + R_v_2_7 + R_v_2_7_7 + R_v_2_v + R_v_2_v_7 + R_v_3 + R_v_3_6 + R_v_3_6_7 + R_v_3_7 + R_v_3_7_7 + R_v_3_v + R_v_3_v_7 + R_v_4 + R_v_4_6 + R_v_4_6_7 + R_v_4_7 + R_v_4_7_7 + R_v_4_v + R_v_4_v_7 + R_v_5 + R_v_5_6 + R_v_5_6_7 + R_v_5_7 + R_v_5_7_7 + R_v_5_v + R_v_5_v_7 + R_v_6 + R_v_6_6 + R_v_6_7 + R_v_6_v + R_v_6_v_7 + R_v_7 + R_v_7_6 + R_v_7_7 + R_v_7_v + R_v_7_v_7 + R_v_v + R_v_v_6 + R_v_v_6_7 + R_v_v_7 + R_v_v_7_7 + R_v_v_v + R_v_v_v_7

Parameters
s0 = 0.5; s = 0.9; beta = 0.08; kappa_inv = 5; gamma_inv = 16.7; seas_shift = 0; seas_frac = 0; beta_0 = 1; t0_0 = 1; beta_1 = 1; t0_1 = 1; beta_2 = 1
t0_2 = 1; beta_3 = 1; t0_3 = 1; beta_4 = 1; t0_4 = 1; beta_5 = 1; t0_5 = 1; beta_6 = 1; t0_6 = 1; beta_7 = 1; t0_7 = 1

Events
- Variant A appears: when time >= t0_0, set I_0 = 1
- Variant B.1.480 appears: when time >= t0_1, set I_1 = 1
- Variant B.1.1.7 appears: when time >= t0_2, set I_2 = 1
- Variant B.1.351 appears: when time >= t0_3, set I_3 = 1
- Variant B.1.525 appears: when time >= t0_4, set I_4 = 1
- Variant B.1.617.2 appears: when time >= t0_5, set I_5 = 1
- Variant BA.1 appears: when time >= t0_6, set I_6 = 1
- Variant BA.4 appears: when time >= t0_7, set I_7 = 1